MSL2 (male-specific lethal 2 homolog (Drosophila))
Signalling relations curated in SPIKE. Organism: Homo sapiens.

- Downstream: MSL2 regulates (effect not stated) TP53 by ubiquitination [Bitomsky 2009, PMID 19788416]
- Interacts with: YWHAE (Y2H) [PMID 20936779]; YWHAG (Y2H) [PMID 20936779]; YWHAZ (Y2H) [PMID 20936779]